Glucuronoxylans (cpd27176) in ModelSEED biochemistry

formula C32H46O29R2, charge -2; SMILES *O[C@@H]1OC[C@@H](O[C@@H]2OC[C@@H](O[C@@H]3OC[C@@H](O[C@@H]4OC[C@@H](O*)[C@H](O[C@H]5O[C@H](C(=O)[O-])[C@@H](O)[C@H](O)[C@H]5O)[C@H]4O)[C@H](O)[C@H]3O[C@H]3O[C@H](C(=O)[O-])[C@@H](O)[C@H](O)[C@H]3O)[C@H](O)[C@H]2O)[C@H](O)[C@H]1O

Synonyms: a glucuronoxylan

MetaCyc Glucuronoxylans

Formed in:
- UDPglucuronate + 1-4-beta-Xylan <=> UDP + Glucuronoxylans (rxn25366, EC 2.4.1.-)
Consumed in:
- H2O + Glucuronoxylans <=> 1-4-beta-Xylan + 4-O-methyl-alpha-D-glucuronate (rxn17911, EC 3.2.1.131)
- H2O + Glucuronoxylans <=> Glucuronoxylan-Oligosaccharides (rxn22788, EC 3.2.1.136)
- H+ + Glucuronoxylans + a lignin <=> H2O + a lignin--acetylated glucuronoxylan complex (rxn58727)